Bisphenol A glycidylmethacrylate
KEGG compound C14511
Also called: Bis-GMA; 2,2-Bis[4-(2-hydroxy-3-methacryloxypropoxy)phenyl]propane; Bisphenol A diglycidyl methacrylate

Properties:
  Formula: C29H36O8
  Exact mass: 512.2410
  Mol weight: 512.59

Cross-references:
  CAS: 1565-94-2
  PubChem: 17395511
  ChEBI: 34580
  NIKKAJI: J156.646F
